Category: Hypoxia
Organism: Homo sapiens
Source: DisGeNet, disease

Members (33):
1. ACADVL, ACTB, ADK, AHCY, ALDH1L1, ALDOB, APOA1, ATF4, ATP5F1B, BDNF, CA9, CPA2, CS, CTRB1, EGR1, ESD, GAPDH, GNAS, MPO, NME1, NOS1, NOS3, NPPA, PCK2, PDYN, PLAT, POMC, RPS14, RPS2, SARDH, SOD2, TFPI, TKT